Regulon: AcnR regulon
Species: Saccharopolyspora erythraea NRRL 2338
Database: RegPrecise 3
Biological process: Tricarboxylic acid cycle
Effector: Citrate
Regulator family: TetR
Regulator locus tag: SACE_3827
Regulog: AcnR - Frankineae/Propionibacterineae/Pseudonocardiaceae
Regulator type: Transcription factor
Regulation mode: repressor
Size: 2 genes in 2 operons
Method: comparative genomics reconstruction; positions are relative to the first gene's start codon

Regulated operons:
- acnA. Site: CAGGACAAGCGTACTG at -114 (score 5.8). Genes: acnA (SACE_3811): Aconitate hydratase (EC 4.2.1.3).
- icd. Site: CAGTACGCTTGTACCG at -48 (score 5.4). Genes: icd (SACE_6636): Isocitrate dehydrogenase [NADP] (EC 1.1.1.42).
